ATP:1-phosphatidyl-1D-myo-inositol-5-phosphate 4-phosphotransferase
KEGG reaction R05803

[Equation]
ATP + 1-Phosphatidyl-1D-myo-inositol 5-phosphate <=> ADP + 1-Phosphatidyl-D-myo-inositol 4,5-bisphosphate

[Compounds]
- ATP (C00002, C10H16N5O13P3)
- ADP (C00008, C10H15N5O10P2)
- 1-Phosphatidyl-D-myo-inositol 4,5-bisphosphate (C04637, C11H19O19P3R2)
- 1-Phosphatidyl-1D-myo-inositol 5-phosphate (C11557, C11H18O16P2R2)

[Substrate-product pairs]
- ATP / ADP (RC00002)
- 1-Phosphatidyl-D-myo-inositol 4,5-bisphosphate / 1-Phosphatidyl-1D-myo-inositol 5-phosphate (RC00078)

[Pathways]
- Inositol phosphate metabolism (map00562)
- Metabolic pathways (map01100)

[Enzymes]
- 1-phosphatidylinositol-5-phosphate 4-kinase (EC 2.7.1.149)

[Orthologs]
- 1-phosphatidylinositol-5-phosphate 4-kinase (PIP4K2, K00920): human PIP4K2A, PIP4K2C, PIP4K2B

[Cross-references]
- RHEA: 12283
